Carvedilol
Mustela, Comparative Toxicogenomics Database, MeSH D000077261

Interactions in context:
- Carvedilol inhibits the reaction [cyanopindolol binds to ADRB1 protein] (PMID 11815381)
